CDKN1B (Homo sapiens): relations recorded in PhosphoSitePlus

CDKN1B has its phosphorylation controlled by ABL1 [PMID 9325318, 10831586, 14597415, 16195327, 16782892, 17254966 and 19 more]; AKT1 [PMID 10831586, 11231573, 11726503, 11889117, 12042314, 12093740 and 67 more]; ATM [PMID 17525332, 24719451, 25159151, 26829051, 27251275, 27611996 and 1 more]; CAMK1 [PMID 12042314, 12244301, 12244302, 12244303, 14504289, 15057270 and 30 more]; CAMK2A [PMID 10831586, 11726503, 11889117, 12042314, 12093740, 12119282 and 47 more]; CDK1 [PMID 10375532, 10781063, 10831586, 10931950, 11250155, 11425869 and 43 more]; CDK16 [PMID 10831586, 11726503, 11889117, 12042314, 12093740, 12119282 and 47 more]; CDK2 [PMID 10375532, 10781063, 10831586, 10931950, 11250155, 11425869 and 43 more]; CDK6 [PMID 10375532, 10781063, 10831586, 10931950, 11250155, 11425869 and 75 more]; CSNK2A1 [PMID 15034923]; HIPK2 [PMID 10831586, 11726503, 11889117, 12042314, 12093740, 12119282 and 47 more]; LYN [PMID 9325318, 10831586, 14597415, 16195327, 16782892, 17254966 and 19 more]; MAPK1 [PMID 10375532, 10781063, 10831586, 10931950, 11250155, 11425869 and 75 more]; MAPK3 [PMID 10375532, 10781063, 10831586, 10931950, 11250155, 11425869 and 43 more]; PIM1 [PMID 12042314, 12244301, 12244302, 12244303, 14504289, 15057270 and 30 more]; PRKAA1 [PMID 12042314, 14504289, 15280662, 15743786, 17053782, 17237771 and 18 more]; PRKDC [PMID 17525332, 24719451, 25159151, 26829051, 27251275, 27611996 and 1 more]; SGK1 [PMID 12042314, 12244301, 12244302, 12244303, 14504289, 15057270 and 30 more]; SRC [PMID 9325318, 10831586, 14597415, 16195327, 16782892, 17254966 and 19 more]; TNK2 [PMID 16195327, 17254966, 17254967, 17908796, 18454177, 19204084 and 7 more]; UHMK1 [PMID 8635462, 9199319, 9264403, 9448290, 10831586, 11726503 and 55 more]; YES1 [PMID 16195327, 17254966, 17254967, 17908796, 18454177, 18710949 and 9 more].
CDKN1B has its state changed by CDK2 [PMID 10323868, 10375532, 10559916, 10781063, 10831586, 10931950 and 49 more]; MAPK1 [PMID 9042862, 10375532, 10781063, 10831586, 10931950, 11250155 and 78 more]; MAPK3 [PMID 10375532, 10781063, 10831586, 10931950, 11250155, 11425869 and 44 more].